AP1S2 (adaptor-related protein complex 1, sigma 2 subunit)
Signalling relations curated in SPIKE. Organism: Homo sapiens.

Interacts with: AP1S1 (Y2H) [PMID 17145710, 17353931]; AP1G2 (IP) [PMID 16713569]; AP1G1 (IP) [PMID 16189514]